MNXR160344: Delta 5 desaturase (18:2(9Z,12Z)/20:5(5z,8Z,11Z,14Z,17Z))(PC sn-2)

Reaction: Phosphatidylcholine(18:2(9Z,12Z)/20:4(8Z,11Z,14Z,17Z)) + 2 NADH + 2 Ferricytochrome b5 + O2 = Phosphatidylcholine(18:2(9Z,12Z)/20:5(5Z,8Z,11Z,14Z,17Z)) + 2 Ferrocytochrome b5 + 2 NAD(+) + 2 H2O
Not balanced or not checked.
Compounds:
- Phosphatidylcholine(18:2(9Z,12Z)/20:4(8Z,11Z,14Z,17Z)) (MNXM1093786; biggM:pc182n6203n3)
- NADH (MNXM10; chebi:57945), C21H27N7O14P2, charge -2, SMILES NC(=O)C1=CN([C@@H]2O[C@H](COP(=O)([O-])OP(=O)([O-])OC[C@H]3O[C@@H](N4C=NC5=C4N=CN=C5N)[C@H](O)[C@@H]3O)[C@@H](O)[C@H]2O)C=CC1
- Ferricytochrome b5 (MNXM726596; biggM:ficytb5)
- O2 (MNXM735438; chebi:15379), O2, charge 0, SMILES O=O
- Phosphatidylcholine(18:2(9Z,12Z)/20:5(5Z,8Z,11Z,14Z,17Z)) (MNXM1093789; biggM:pc182n6205n3)
- Ferrocytochrome b5 (MNXM726614; biggM:focytb5)
- NAD(+) (MNXM8; chebi:57540), C21H26N7O14P2, charge -1, SMILES NC(=O)C1=CC=C[N+]([C@@H]2O[C@H](COP(=O)([O-])OP(=O)([O-])OC[C@H]3O[C@@H](N4C=NC5=C4N=CN=C5N)[C@H](O)[C@@H]3O)[C@@H](O)[C@H]2O)=C1
- H2O (WATER; mnx:WATER), H2O, charge 0, SMILES [H]O[H]

The same reaction in each source database:
- BiGG PCD5DS_LNA_EPA_sn2_c (Delta 5 desaturase (18:2(9Z,12Z)/20:5(5z,8Z,11Z,14Z,17Z))(PC sn-2)): 2 H2O H2O + 2 Nicotinamide adenine dinucleotide + 2 Ferrocytochrome b5 + Phosphatidylcholine(18:2(9Z,12Z)/20:5(5Z,8Z,11Z,14Z,17Z)) = 2 Nicotinamide adenine dinucleotide - reduced + O2 O2 + 2 Ferricytochrome b5 + Phosphatidylcholine(18:2(9Z,12Z)/20:4(8Z,11Z,14Z,17Z))
